IRF3 (Homo sapiens): relations recorded in PhosphoSitePlus

IRF3 has its phosphorylation controlled by ABL1 [PMID 30842273]; ABL2 [PMID 30842273]; AKT2 [PMID 20166139, 20511230, 20815410, 21983960, 23186163, 23685991 and 5 more]; AKT3 [PMID 9463386, 10920266, 14703513, 17526488, 18272581, 18440553 and 3 more]; GSK3A [PMID 19153595, 20511230, 22424773, 23685991, 24275658, 24719451 and 3 more]; GSK3B [PMID 19153595, 20511230, 22424773, 23685991, 24275658, 24719451 and 3 more]; IKBKB [PMID 9566918, 12429724, 12524442, 14703513, 16306043, 16699525 and 57 more]; IKBKE [PMID 9463386, 9566918, 10920266, 12429724, 12524442, 14703513 and 69 more]; MAP3K2 [PMID 19153595, 20511230, 22424773, 23685991, 24275658, 24719451 and 2 more]; MAP3K8 [PMID 19153595, 20166139, 20511230, 20815410, 21983960, 22424773 and 9 more]; MAPK8 [PMID 19153595, 20511230, 22424773, 23685991, 24275658, 24719451 and 2 more]; PRKDC [PMID 11867762]; STK38L [PMID 9566918, 12429724, 12524442, 14703513, 16306043, 16699525 and 55 more]; STK4 [PMID 27125670]; TBK1 [PMID 9463386, 9566918, 10920266, 12429724, 12524442, 14703513 and 82 more].
IRF3 has its state changed by IKBKE [PMID 9463386, 9566918, 10893229, 10920266, 12429724, 12524442 and 72 more]; PRKDC [PMID 11867762, 12133833, 15210742, 16281057, 16306936, 18818105 and 6 more]; TBK1 [PMID 9463386, 9566918, 10893229, 10920266, 12429724, 12524442 and 86 more].